A compound

## Properties
Formula: C30H50O
Exact mass: 426.3862
Mol weight: 426.72

## Reactions
(S)-2,3-Epoxysqualene <=> this compound (R09912, EC 5.4.99.52)

## Pathways
Sesquiterpenoid and triterpenoid biosynthesis (map00909)

The compound described above: alpha-seco-Amyrin
KEGG compound C20191
Also called: 8,14-Secoursa-7,13-diene-3beta-ol

## Cross-references
PubChem: 163311934
